Pathway figure: Diagrams of a dendrite, showing possible explanations for the 1- to 2-hour delay before antidepressant actions of ketamine and related N-methyl-D-aspartate (NMDA) receptor blockers
Paper: Psychiatric Drugs Bind to Classical Targets Within Early Exocytotic Pathways: Therapeutic Effects. Henry A. Lester, et al. Biol Psychiatry. 2012 Dec 1;72(11):907-915. PMC6167061, F3

Caption: Diagrams of a dendrite, showing possible explanations for the 1- to 2-hour delay before antidepressant actions of ketamine and related N-methyl-D-aspartate (NMDA) receptor blockers. Ketamine exerts at least some of these antidepressant effects via increases in brain-derived neurotrophic factor (BDNF) secretion (,,,), and we therefore diagram mechanisms leading to BDNF secretion. Brain-derived neurotrophic factor secretion presumably requires depolarization, which may explain the requirement for 2-amino-3-(5-methyl-3-oxo-1,2-oxazol-4-yl)propanoic acid (AMPA) receptor activation (). Note that dendritic endoplasmic reticulum (ER) and Golgi are thought to be simpler than the somatically located organelles shown in previous figures. The selective NMDA receptor 2B antagonist Ro 25-6981 had similar effects to ketamine (). The transcription of BDNF is not required (as shown by insensitivity to actinomycin D), but its synthesis is required (as shown by sensitivity to anisomycin). In hippocampus, ketamine and NMDA, in the absence of neuronal activity, led to dephosphorylation of eukaryotic elongation factor (eEF2) (also called calcium/calmodulin-dependent eukaryotic elongation factor 2 kinase), but only ketamine produced this effect in cortex. Rottlerin and NH125, which inhibit several kinases including eEF2 kinase, also had BDNF-dependent antidepressant activity. (A) An outside-in mechanism, downstream from NMDA receptor block. Ketamine binds within the NMDA receptor pore but does not enter the neuron. The data have generally been interpreted in light of the knowledge that ketamine blocks spontaneous miniature excitatory postsynaptic currents through NMDA receptors (). It is implied that decreased Ca2+ influx through NMDA receptors begins the transduction pathway leading to effects on presynaptic or postsynaptic efficiency. (B) Possible inside-out mechanisms, resulting from intracellular binding to nascent NMDA receptors. Existing data show that ligands can act as pharmacological chaperones for glutamate receptors within the ER (), analogous to experiments in which nicotine acts as a pharmacological chaperone for nicotinic acetylcholine receptors. Two possible sequelae could lead to increased BDNF secretion. First, enhanced ER exit would decrease ER stress, for instance by decreasing phosphorylated protein kinase R-like ER-localized eukaryotic initiation factor 2α kinase (pPERK). This would decrease phosphorylated eukaryotic initiation factor 2α (p-eIF2α), increasing synthesis of ER proteins, including BDNF, thus producing the observed BDNF increase. Activation of NMDA receptors increases ER stress markers such as eIF2α phosphorylation and CCAAT/enhancer-binding protein homologous protein (CHOP) (). However, it is not known whether blockade of NMDA receptors by ketamine has any effect on eIF2α phosphorylation in the absence of ER stress. This would be a key test of the chaperoning-ER stress hypothesis. Blockade by MK-801 did decrease caspase-12 activation, even in the absence of ER stress; however, caspase-12 activation may occur in a pathway distinct from ER stress (). Second, an escort effect of intracellular ketamine-NMDA receptor binding arises from the fact that both NMDA receptors and BDNF are trafficked via a nonstandard ER and Golgi vesicle pathway involving synapse-associated protein 97 (SAP97) and calcium/calmodulin-dependent serine protein kinase (CASK) (,). Additional knowledge about the synapse-associated protein 97-calcium/calmodulin-dependent serine protein kinase trafficking pathway is crucial for evaluating the escort hypothesis. Chaperoning and/or matchmaking would occur in the ER. Escorting would occur when both the NMDA receptor and BDNF bind to Sec24 or at a later step. BiP, immunoglobulin binding protein; COPI and COPII, vesicle coat protein I and II complex; CSF, cerebrospinal fluid; IRE1, inositol-requiring enzyme 1; mRNA, messenger RNA; p-eEF2, phosphorylated eukaryotic elongation factor.
